Intermediate filaments
Organism: Homo sapiens
Source: HPA subcellular, location

Members (150):
1. ABL2, ACTMAP, ADAMTS3, APOBEC3C, ARL11, BCAS4, BICDL2, C12orf54, C19orf25, C1orf141, C1orf159, C6orf52, CCDC125, CHID1, CLK3, COL9A3, CRP, CRTAP, DDX60, DES, DISC1, DMRTC1, DOLPP1, DTNA, DVL3, EIPR1, EPPK1, EVPL, EXD2, FAIM2, FAM118A, FAM131C, FAM174B, GFAP, HOXA13, HSDL1, INA, KATNAL2, KBTBD11, KCTD9, KIAA1549, KRT13, KRT14, KRT15, KRT16, KRT17, KRT19, KRT2, KRT20, KRT23
2. KRT24, KRT35, KRT4, KRT5, KRT6A, KRT6B, KRT6C, KRT7, KRT74, KRT8, KRT80, MARVELD3, MDN1, MIEF1, MMP14, MOB3A, MOB3B, MOB3C, MTRR, NDOR1, NEFL, NEFM, NES, NOL9, NRAP, OTUD3, PAFAH1B3, PELI1, PELI2, PFDN5, PGD, PGM2, PHACTR4, PKN2, PLEC, PP2D1, PRKCE, PTPN18, PTPRE, RBM23, RESF1, RGS14, RUNDC3B, RWDD4, S100A8, S100A9, SBF2, SEC62, SEMA6A, SESTD1
3. SFRP2, SH3RF1, SIK2, SLC10A3, SLC16A8, SLC1A6, SLC25A48, SLC31A2, SLC5A7, SMARCA2, SPIRE2, SRMS, SRRM3, STK3, STX19, SYCE1L, SYNE2, SYNM, TBC1D16, TMEM131, TMEM81, TNNI2, TRIM29, TRIM32, TRIM52, TTC4, UAP1L1, UNC13B, USP47, VDR, VIM, VPS4B, WDR37, WDR89, ZDHHC12, ZFC3H1, ZFP36, ZFTA, ZIK1, ZKSCAN5, ZNF131, ZNF132, ZNF189, ZNF404, ZNF557, ZNF573, ZNF619, ZNF774, ZNF880, ZYG11B